Diverse range of signals in the TME which could induce HMOX1 expression
The Diverse Roles of Heme Oxygenase-1 in Tumor Progression. Kim Ngan Luu Hoang, et al. Front Immunol. 2021;12:658315. PMC8044534, Figure 2

The diverse range of signals in the TME which could induce HMOX1 expression. HMOX1 mRNA expression is induced by a range of molecular and physical signals. The figure highlights common physical characteristics (hypoxia), metabolic by-products (ROS) and cytokines commonly associated with the TME which could induce the expression of HO-1 in cancer. In normal conditions, the transcription factor Nrf2 is inhibited by Keap1 which prevents nuclear translocation and promotes its proteasomal degradation. ROS generated by oxidative stress inhibit the interaction between Keap1 and Nrf2, allowing Nrf2 to translocate to the nucleus and bind to the ARE of the HMOX1 gene. In the presence of heme, Bach1 is prevented from inhibiting Nrf2 access to the ARE allowing the expression of HMOX1. Under conditions of hypoxia, the transcription factor HIF-1α escapes proteasomal degradation and translocates into the nucleus where it forms a complex with HIF-1β and binds to HRE to up-regulate HMOX1 gene expression. Cytokines such as IL-10 and IL-6 can induce expression via the JAK/STAT3 pathway, while IL-1α and TNF-α induced HMOX1 expression through a PKC, Ca2+signaling, and PLA2 dependent pathway and AP-1 element in the promoter region.

Text mining of the figure suggests these Homo sapiens genes: KEAP1, STAT3, BACH1
